beta-D-Galf-(1->3)-alpha-D-GlcNAc-PP-undecaprenol (cpd47286) in ModelSEED biochemistry

formula C69H113NO17P2, charge -2, mass 1290.596; SMILES CC(=O)N[C@H]1[C@@H](OP(=O)([O-])OP(=O)([O-])OC/C=C(/C)CC/C=C(/C)CC/C=C(/C)CC/C=C(/C)CC/C=C(/C)CC/C=C(/C)CC/C=C(/C)CC/C=C(/C)CC/C=C(\C)CC/C=C(\C)CCC=C(C)C)O[C@H](CO)[C@@H](O)[C@@H]1O[C@@H]1O[C@@H]([C@H](O)CO)[C@H](O)[C@H]1O; InChIKey FBRXRRQWOCDLDG-SZEAKUHZSA-L

Synonyms: beta-D-Galf-(1->3)-alpha-D-GlcNAc-diphospho-ditrans,octacis-undecaprenol; beta-D-galactofuranosyl-(1->3)-N-acetyl-alpha-D-glucosaminyl-diphospho-ditrans,octacis-undecaprenol

MetaCyc CPD-23773

Formed in:
- Undecaprenyl diphospho N-acetyl-glucosamine + UDP-D-galacto-1,4-furanose <=> UDP + H+ + beta-D-Galf-(1->3)-alpha-D-GlcNAc-PP-undecaprenol (rxn58680)
Consumed in:
- UDP-N-acetyl-D-mannosamine + beta-D-Galf-(1->3)-alpha-D-GlcNAc-PP-undecaprenol <=> UDP + H+ + beta-D-ManNAc-(1->6)-beta-D-Galf-(1->3)-alpha-D-GlcNAc-PP-Und (rxn59807)